Network: IAV M2 to cell cycle G1/S
KEGG network element N00741, Homo sapiens
Type: Pathogen

Definition
M2 -| CCND3

Steps
Step 1: M2 inhibits CCND3.

Perturbants
K19394 (M2)  M2; Influenza A virus matrix protein 2

Genes
CCND3; cyclin D3 (GeneID 896)

Network maps
Influenza A virus (IAV) (nt06170)

Pathways
Influenza A (hsa05164)

Diseases
Influenza (H00398)

References
Fan Y et al. Breaking Bad: How Viruses Subvert the Cell Cycle. Front Cell Infect Microbiol 8:396 (2018) PMID:30510918
Fan Y et al. Cell Cycle-independent Role of Cyclin D3 in Host Restriction of Influenza Virus Infection. J Biol Chem 292:5070-5088 (2017) PMID:28130444
